Reaction class: C1a-C1a:C1z+*-*+C2c:*-*; C1a-C1a:C1z+*-*+C2c:*-*; C1a-C1a:C1z+*-*+C2c:*-*; C1x-C1b:C1z+*-*+C2b:C1x-C1b; C1x-C2b:C1z+*-*+C1b:C1z-C2c; C1y-C2b:C1z-*:C1x+C1z-C1b+C2c; C1y-C2c:C1z+*-*+C1a:C1x+C1z-C1b+C2b; C1z-C1z:C1y+*-*+O2x:C1a+C1a+C1y-C1a+C1a+C1y; C1z-C2b:C1a+C1x-*+*:C1x+C1z-C1b+C2c; C1z-C2b:C1a+C1z-*+*:C1x+C1y-C1b+C2c; C1z-C2c:C1a+C1y+*-*+*+C1a:C1x+C1z-C1b+C2b; C1z-C2c:C1x-*:C1a+C1b+C1x-C1a+C1b+C2b; C1z-C2c:C1z+O2x+*-*+*+C1a:C1x+C1y-C1b+C2b; O2x-O2x:C1z+*-*+C1z:C1y-C1y
KEGG reaction class RC02716 (atom-type changes at the reaction centre, the different atoms and the matched atoms)

Substrate-product pairs:
* (S)-2,3-Epoxysqualene / Baccharis oxide

Reactions:
* (S)-2,3-Epoxysqualene <=> Baccharis oxide (R09911)
